# SIK1 (salt inducible kinase 1)

Organism: Homo sapiens
Source: iPTMnet

Substrates (phosphorylation sites) (9):
- CRTC1 (CREB regulated transcription coactivator 1): S151 (neXtProt); S167 (SIGNOR); S151 (UniProt); PMID 19244510, 16817901
- CRTC2 (CREB regulated transcription coactivator 2): S171 (HPRD); S348 (HPRD); S70 (HPRD); S171 (neXtProt); S274 (neXtProt); S306 (neXtProt); S171 (SIGNOR); S348 (SIGNOR); S70 (SIGNOR); S171 (UniProt); PMID 15454081, 18669648, 16306228, 18348280, 20551288, 16817901
- CRTC3 (CREB regulated transcription coactivator 3): S162 (neXtProt); S329 (neXtProt); S370 (neXtProt); S62 (neXtProt); S162 (SIGNOR); PMID 23033494, 16817901
- HDAC4 (histone deacetylase 4): S246 (neXtProt); S467 (neXtProt); S246 (UniProt); S467 (UniProt); PMID 17468767, 10958686
- HDAC5 (histone deacetylase 5): S259 (neXtProt); S498 (neXtProt); S259 (UniProt); S498 (UniProt); PMID 17468767, 11114197
- MAPT (microtubule associated protein tau): S531 (neXtProt); S579 (neXtProt); S610 (neXtProt); S622 (neXtProt); S641 (neXtProt); S673 (neXtProt); T529 (neXtProt); PMID 21985311
- SIK1 (salt inducible kinase 1): S186 (neXtProt); S186 (UniProt); PMID 18348280
- SREBF1 (sterol regulatory element binding transcription factor 1): S337 (neXtProt); S338 (neXtProt); S402 (neXtProt); PMID 19244231
- TP53 (tumor protein p53): S15 (neXtProt); PMID 19622832
